Expression of cecropin by Relish ( Drosophila IMD pathway )

Organism: Drosophila melanogaster
Source: INOH (Pathway Commons 12) IEV_0002644

PMID: 12495727, 11269501, 10409696

Steps, following the curated links (steps without a link are placed after those that make their inputs):

Step 1: Binding
Equation: Rel68 dimer(Relish) [nucleus] + cecropin [chromatin] -> Rel:cecropin [nucleus]
Where:
  Rel68 dimer(Relish) = complex of Rel68, Rel68
  cecropin = complex of NF-kappaB binding sequence (IGS_0000010) (DNA), coding region (IGS_0000077) (DNA)
  Rel:cecropin = complex of Rel68 dimer(Relish), cecropin
PMID: 11269501, 12495727
Leads to: step 2

Step 2: Transcription
Template: coding region (IGS_0000077) (DNA) [chromatin]
Product: mRNA (IGS_0000040) [nucleus]
PMID: 12495727, 11269501, 10409696

Step 3: Translation
Template: mRNA (IGS_0000040)
Product: Cecropin (IMR_0001819)
Location: cytosol
PMID: 12495727, 11269501, 10409696

Members (1): Rel
Homo sapiens genes: IGS_0000010, IGS_0000040, IGS_0000077, IMR_0001819